HAUS complex
Organism: Xenopus laevis
Complex Portal accession: CPX-26655
Also called: Augmin complex
Assembly: Heterooctamer

Regulates mitotic spindle assembly and centrosome integrity and is required for completion of cytokinesis. The complex interacts with the gamma-tubulin ring complex and this interaction is required for spindle assembly. May regulate microtubule nucleation events to control neuronal development.

Properties: H-shaped structure formed by a rod-like TIII subcomplex composed of haus1.L/haus3/haus4.L/haus5.L, and a clamp-like TII subcomplex composed of haus2.L/haus6.L/haus7.S/haus8. Stably binds to microtubules via the N-terminal of the the TII subcomplex.

Gene Ontology: HAUS complex (GO:0070652); centrosome cycle (GO:0007098); spindle assembly (GO:0051225); regulation of microtubule nucleation (GO:0010968)

Components:
1. haus5.L (UniProt A0A1L8FPI2), 1 copy
2. haus1.L (UniProt A0A8J1L9M8), 1 copy
3. haus6.L (UniProt A0JPI0), 1 copy
4. haus7.S (UniProt B1H1T5), 1 copy
5. haus8.L (HAUS augmin-like complex subunit 8, UniProt Q0IHJ3), 1 copy
6. haus4.L (UniProt Q4V7I1), 1 copy
7. haus3l.L (HAUS augmin-like complex subunit 3, UniProt Q6DCY9), 1 copy
8. haus2.L (UniProt Q6INL9), 1 copy

PDB structures: 8AT3
Evidence: physical interaction evidence used in manual assertion (ECO:0000353); emdb:EMD-15632
References: PMID 36114186